Organism: Pseudomonas aeruginosa PAO1
Location: Cytoplasmic
General function: biosynthetic process
Specific function: strictosidine synthase activity

Protein: hypothetical protein (PA1293)